Wdr12 (MGI:MGI:1927241)
GO-CAM causal activity model. Organism: Mus musculus.

Annotated activities:
- Wdr12 acts causally upstream of or within Notch signaling pathway [physical interaction: PMID 11827460]
- Wdr12 has protein binding; input Notch1 [physical interaction: PMID 11827460]
Other statements:
- Wdr12 (located in nucleus) [direct assay: PMID 11827460]
- Wdr12 (part of PeBoW complex) [sequence orthology: GO_REF:0000008]